# IdnR regulon

Organism: Escherichia coli K-12 MG1655
Source: RegulonDB 14.5
Regulator type: transcription factor
Targets: 6 genes (5 activated, 1 repressed, 0 both)
Site symmetry: inverted-repeat
Sequences: binding site in capitals, flanks in lower case

"L-idonate regulator," IdnR, is a transcription factor that regulates genes involved in L-idonate metabolism, which are organized in two coordinately regulated transcription units . This regulator is positively autoregulated and co-regulates with CRP, a global transcriptional regulator; these regulators bind cooperatively to activate transcription of an operon related to transport and catabolism of L-idonate . Synthesis of this operon is induced when Escherichia coli is grown on L-idonate/5KG in the absence of glucose and gluconate. In addition, this regulator represses transcription of genes related to gluconate metabolism . In the presence of L-idonate, IdnR binds to 16-nucleotide-long DNA-target sites in the idnK/idnDOTR intergenic region to coordinately activate transcription of idnKp and idnDp . IdnR exhibits a high similarity to GntR (53%) and belongs to the LacI/GalR family of transcriptional regulators .

Regulated transcription units and genes:
- gntK (promoter gntKp, sigma70): gntK, D-gluconate kinase, thermostable
    repressor when bound to 5-dehydro-D-gluconate, site ttaccgataaCAGTTACCCGTAACATttttaattct at 15.5 from the transcription start; weak evidence (gene expression analysis). PMID 12618441
    repressor when bound to 5-dehydro-D-gluconate, site cggctggacaATGTTACCGATAACAGttacccgtaa at 2.5 from the transcription start; weak evidence (gene expression analysis). PMID 12618441
- idnK (promoter idnKp, sigma70): idnK, D-gluconate kinase, thermosensitive
    activator, site ttacattactATGTTACGCATAACGTgatgtgcctt at -83.5 from the transcription start; weak evidence (automated inference based on similarity to consensus sequences; gene expression analysis). PMID 14593252, 9658018, 14973046
- idnDOTR (promoter idnDp): idnD, L-idonate 5-dehydrogenase; idnO, 5-keto-D-gluconate 5-reductase; idnT, L-idonate/5-ketogluconate/gluconate transporter; idnR, DNA-binding transcriptional dual regulator IdnR
    activator when bound to 5-dehydro-D-gluconate, site aaggcacatcACGTTATGCGTAACATagtaatgtaa at -78.5 from the transcription start; weak evidence (automated inference based on similarity to consensus sequences; gene expression analysis). PMID 14593252, 9658018, 14973046

Encoded by: idnR
Also called: GntH; YjgS; IdnR
Active forms: IdnR, IdnR-5-dehydro-D-gluconate DNA-binding transcriptional dual regulator
Effectors that activate it: 5-dehydro-D-gluconate
